Pathway figure: Models for U65-mediated immune evasion
Paper: Human herpesvirus 6B U65 binds to histone proteins and suppresses interferon production. Haokun Li, et al. J Virol. 2025 Oct;99(10). PMC12548456, F7
Possible Homo sapiens genes, matched automatically to the figure's text: TBK1, IRF3, H2AC7

Caption: Models for U65-mediated immune evasion. In the presence of HHV-6B DNA, TBK1 is activated to phosphorylate IRF3, causing it to dimerize and move into the nucleus, where it stimulates transcription of the IFNβ gene. The histone proteins, H2ACG and H2AC7, promote the IFNβ production pathway in the nucleus (left). However, this system is hijacked by HHV-6B for immune evasion. During HHV-6B infection, the tegument protein U65 interacts with H2ACG and H2AC7, impairing the function of H2ACG and H2AC7 to promote the IFNβ pathway (middle). Alternatively, U65 suppresses H2ACG and H2AC7 incorporation into the IFNβ promoter, thereby impairing the H2ACG- and H2AC7-mediated regulation of the IFNβ production (right)
